4-methylquinolin-2(1H)-one (cpd33394) in ModelSEED biochemistry

formula C10H9NO, charge 0, mass 159.187; SMILES Cc1cc(=O)[nH]c2ccccc12; InChIKey APLVPBUBDFWWAD-UHFFFAOYSA-N

Synonyms: 2(1H)-Lepidinone; 4-methyl-2-quinolone

MetaCyc CPD-15136; ChEBI 48986

Formed in:
- H2O + Acceptor + 4-methylquinoline <=> Donor-H2 + 4-methylquinolin-2(1H)-one (rxn48100)
- H2O + Sulfur-Acceptors + 4-methylquinoline <=> 2 H+ + Donor-H2 + 4-methylquinolin-2(1H)-one (rxn49722)